Organism: Geotalea daltonii (strain DSM 22248 / JCM 15807 / FRC-32) (Geobacter daltonii)

Sub-pathway: sulfite from sulfate
Step 1 of 3: Sulfate adenylyltransferase subunit 2, gene cysD (Geob_0805), UniProt B9M197, EC 2.7.7.4
  sulfate + ATP + H(+) = adenosine 5'-phosphosulfate + diphosphate [RHEA:18133]
  Function: With CysN forms the ATP sulfurylase (ATPS) that catalyzes the adenylation of sulfate producing adenosine 5'-phosphosulfate (APS) and diphosphate, the first enzymatic step in sulfur assimilation pathway. APS synthesis involves the formation of a high-energy phosphoric-sulfuric acid anhydride bond driven by GTP hydrolysis by CysN coupled to ATP hydrolysis by CysD.
  Evidence for the pathway: by sequence model
Step 2 of 3: Adenylyl-sulfate kinase, gene cysC (Geob_1438), UniProt B9M543, EC 2.7.1.25
  adenosine 5'-phosphosulfate + ATP = 3'-phosphoadenylyl sulfate + ADP + H(+) [RHEA:24152]
  Evidence for the pathway: by sequence model

Pathway: hydrogen sulfide biosynthesis (sulfur metabolism) in Geotalea daltonii (strain DSM 22248 / JCM 15807 / FRC-32) (Geobacter daltonii).
